Curated chemical-gene interactions, Comparative Toxicogenomics Database
Organism: Cricetulus griseus

Interactions in context:
- the compound binds to and results in decreased activity of PAM protein (PMID 16704972)

Compound: ferric nitrate (MeSH C025302)
